3-(hydroxymethyl)phenytoin
Canis lupus familiaris, Comparative Toxicogenomics Database, MeSH C043104

Interactions in context:
- ALPI protein results in increased chemical synthesis of 3-(hydroxymethyl)phenytoin (PMID 1495895)
